Pathway figure: Beyond DNA repair and chromosome instability—Fanconi anaemia as a cellular senescence-associated syndrome
Paper: Beyond DNA repair and chromosome instability—Fanconi anaemia as a cellular senescence-associated syndrome. Anne Helbling-Leclerc, et al. Cell Death Differ. 2021 Apr;28(4):1159-1173. PMC8026967, F3
Automatic matches of the figure's words to Homo sapiens gene names (unchecked): FANCE, FANCC, FAAP20, FANCG, FANCA, FANCL, FANCB, FANCM, FAAP100, RAD51, PALB2, XRCC2, RAD51C, SLX4, RFWD3, FAAP24, FANCD2, FANCI

Caption: Schematic representation of FANC proteins in the three groups: proteins of group I associated with FAAP proteins constitute the FANC core complex, which allows monoubiquitylation of the FANCD2-FANCI complex (group II), which enables DNA incision, TLS (translesion synthesis), ICL elimination and replication rescue by homologous recombination, functions performed by group III FANC proteins.
